AMP biosynthesis via salvage pathway in Burkholderia vietnamiensis (strain G4 / LMG 22486) (Burkholderia cepacia (strain R1808))

Class: Purine metabolism

Sub-pathway: AMP from ADP
Step 1 of 1: Adenylate kinase, gene adk (Bcep1808_2641), UniProt A4JH80, EC 2.7.4.3
  AMP + ATP = 2 ADP [RHEA:12973]
  Location: Cytoplasm
  Evidence for the pathway: by sequence model

Sub-pathway: AMP from adenine
Step 1 of 1: Adenine phosphoribosyltransferase, gene apt (Bcep1808_2889), UniProt A4JHX7, EC 2.4.2.7
  AMP + diphosphate = 5-phospho-alpha-D-ribose 1-diphosphate + adenine [RHEA:16609]
  Location: Cytoplasm
  Function: Catalyzes a salvage reaction resulting in the formation of AMP, that is energically less costly than de novo synthesis.
  Evidence for the pathway: by sequence model
